Relations of Homo sapiens VWA5A in Comparative Toxicogenomics Database, through Pathway Commons
This database curates links between chemicals and genes. Its gene-to-gene pairs are inferred by rule, often only because both genes are linked to the same chemical, so the cited papers may not show a direct effect.

VWA5A is affected by (+)-catechin [PMID 24763279]; 2,2',4,4'-Tetrabromodiphenyl ether [PMID 23146750, 31675489]; Arsenic Trioxide [PMID 27829220]; CGP 52608 [PMID 28238834]; N(alpha)-methyl-L-tryptophan [PMID 31054353]; S-(1,2-dichlorovinyl)-L-cysteine [PMID 35811015]; arsenite(3-) [PMID 23974009]; benzo[a]pyrene [PMID 22316170, 27901495]; bisphenol A [PMID 31601247]; boron nitride [PMID 30644070]; calcitriol [PMID 21592394]; crocidolite asbestos [PMID 25351596]; cyclosporin A [PMID 20106945]; diallyl disulfide [PMID 36758788]; folic acid [PMID 21867686, 25629700]; formaldehyde [PMID 23649840]; fulvestrant [PMID 31601247]; gallic acid [PMID 34408198]; methylmercury chloride [PMID 23179753]; paracetamol [PMID 29067470, 33387578]; rotenone [PMID 29955902]; silicon dioxide [PMID 25351596]; sodium arsenite [PMID 34032870]; sulforaphane [PMID 31838189]; sunitinib [PMID 31533062].
VWA5A is affected by testosterone [PMID 21592394]; tungsten molecular entity [PMID 28666766]; urethane [PMID 28818685]; valproic acid [PMID 23179753].
VWA5A is in a complex with RORA.